# SLC10A2, solute carrier family 10 (sodium/bile acid cotransporter), member 2 (Homo sapiens)

Lipid-related gene in the LIPID MAPS Proteome Database (LMP002851). Gene ID 6555. UniProt Q12908.

Synonyms: ASBT; IBAT; ISBT; NTCP2; PBAM
Alternate names: ileal sodium/bile acid cotransporter; Na(+)-dependent ileal bile acid transporter; ileal sodium-dependent bile acid transporter; ileal apical sodium-dependent bile acid transporter; sodium/taurocholate cotransporting polypeptide, ileal; solute carrier family 10 (sodium/bile acid cotransporter family), member 2
Map Location: 13q33
Summary: This gene encodes a sodium/bile acid cotransporter. This transporter is the primary mechanism for uptake of intestinal bile acids by apical cells in the distal ileum. Bile acids are the catabolic product of cholesterol metabolism, so this protein is also critical for cholesterol homeostasis. Mutations in this gene cause primary bile acid malabsorption (PBAM); muatations in this gene may also be associated with other diseases of the liver and intestines, such as familial hypertriglyceridemia (FHTG). [provided by RefSeq, Mar 2010]
Disease: Primary bile acid malabsorption (PBAM) [MIM
Function: Plays a critical role in the sodium-dependent reabsorption of bile acids from the lumen of the small intestine. Plays a key role in cholesterol metabolism.
Similarity: Belongs to the bile acid:sodium symporter (BASS) (TC 2.A.28) family.
Subcellular Location: Membrane; Multi-pass membrane protein.
Subunit: Monomer and homodimer.
KEGG pathways: Bile secretion
Reactome pathways: Bile acid and bile salt metabolism; Recycling of bile acids and salts
GO function: bile acid:sodium symporter activity (TAS)
GO process: bile acid and bile salt transport (TAS); bile acid metabolic process (TAS); small molecule metabolic process (TAS); transport (TAS)
GO component: apical plasma membrane (IEA); integral component of plasma membrane (TAS); microvillus (IEA); nucleus (IEA); plasma membrane (TAS); proteasome complex (IEA)
Domains: Bile acid:sodium symporter; Bile acid:sodium symporter/arsenical resistance protein Acr3